Candidate Homo sapiens genes, from OCR of the figure and alias matching: TRADD, TRAF2, TRAF3, FADD, IK, TNF

Caption: TNF-α signalling pathway.
Paper: Regulatory Effect of Inflammatory Mediators in Intervertebral Disc Degeneration. Zhangfu Li, et al. Mediators Inflamm. 2023;2023(NA). PMC10125773, F5
Pathway figure: TNFA signalling pathway
